Proposed model of the distinct features of Hh signal transduction in insect, fish and mammal
The medaka dhc2 mutant reveals conserved and distinct mechanisms of Hedgehog signaling in teleosts. Takayoshi Yamamoto, et al. BMC Dev Biol. 2015;15:9. PMC4320493, F7

Proposed model of the distinct features of Hh signal transduction in insect, fish and mammal. fu is expressed in a Hedgehog-dependent fashion and is also one of the components of the Hedgehog pathway in fish. Fused negatively regulates Suppressor of Fused (SuFu), which is a negative regulator of Gli/Ci in Hh signaling. The transcription of fused in fish could lead to Hh activation. This positive-feedback loop amplifies Hedgehog pathway in fish downstream of cilia.

Candidate Homo sapiens genes, from OCR of the figure and alias matching: SMO, PTCH1, SUFU
